Text mining of the figure suggests these Homo sapiens genes: CD63, CD9, TSG101, CD81

Caption: Biogenesis and classification of EVs. This schematic illustrates the primary formation mechanisms of EVs. (a) Exosomes are formed via the endocytic pathway, originating as ILVs within MVBs, and are released upon fusion of MVBs with the plasma membrane. (b) Ectosomes, including oncosomes, are formed by direct budding and shedding from the plasma membrane. (c) EVs interact with recipient cells through various mechanisms, including endocytosis, receptor-ligand binding, or direct membrane fusion, to deliver their molecular EV-cargo (e.g., proteins, miRNAs) and modulate cellular functions. Other EVs subtypes are detailed in Table 1
Paper: Nanomedicine novel strategies: deciphering the EV-metabolic axis as a natural nanocarrier network in lung cancer progression and cachexia. Xinxin Zhao, et al. J Nanobiotechnology. 2026;24(NA). PMC13200484, F1
Pathway figure: Biogenesis and classification of EVs
